# DOC2A
Organism: Homo sapiens
Identifier: Q14183
Protein name: Double C2-like domain-containing protein alpha

Regulation collected from pathway and interaction resources:
- Binding partners, no direction known: UBASH3B [HINT, HuRI, IntAct, Lit-BM-17; PMID 33961781, 24722188, 32296183, 26186194]

Intercellular roles and location: intracellular